ATF7IP2 (activating transcription factor 7 interacting protein 2)
Homo sapiens, CollecTRI2

Regulator class: transcription cofactor
Content: signed links from curated resources and from text mining of abstracts (ExTRI2); counts in brackets are statements of an increase or a decrease

Activated targets (2):
- ADM (adrenomedullin): ExTRI2; PMID 22820168
- STAT3 (signal transducer and activator of transcription 3): ExTRI2 (2 up, 0 down); PMID 31733648
